ZNF554: innate immunity interactions
Curated in InnateDB. Organism: Homo sapiens.

- ZNF554 interacts with ELAVL1 (physical association; ZNF554 rna). anti bait coimmunoprecipitation, epithelial cell, cervical cancer cell line, PMID 19322201